Resistance Responses of Potato Plants to Potato Virus Y Are Associated with an Increased Cellular Methionine Content and an Altered SAM:SAH Methylation Index
The Resistance Responses of Potato Plants to Potato Virus Y Are Associated with an Increased Cellular Methionine Content and an Altered SAM:SAH Methylation Index. Nadezhda Spechenkova, et al. Viruses. 2021 Jun;13(6):955. PMC8224460, F1

A tentative model showing possible mechanisms determining susceptibility or resistance of potato plants to PVY. (A) Schematic representation of the methionine cycle (MTC) in healthy cells. Metabolite (shown in pink) flow directions are presented by arrows, while the enzymes involved in their bioconversion are marked in blue. CBL, cystathionine β-lyase; HCY, homocysteine; MET, methionine; MS, methionine synthase; THF, tetrahydrofolate; 5-MTHF, 5-methyltetrahydrofolate; 5,10-MTHF, 5,10-methylenetetrahydrofolate; MTHFR, methylene tetrahydrofolate reductase; SAH, S-adenosyl-homocysteine; SAHH, S-adenosyl-homocysteine hydrolase; SAM, S-adenosyl methionine; SAMS, S-adenosyl methionine synthetase; SHM, serine hydroxymethyltransferase; (B) Schematic representation of the changes in expression of key MTC-related enzymes and MTC metabolites in response to PVY. Black arrows show enzyme pathway and metabolite flow directions. Blue and red arrows indicate down- and up-regulation, respectively. PVY infection in Chicago plants at higher temperature causes down-regulation of key MTC (MS, SAMS, SAHH) and MTC-related folate cycle (SHM, MTHFR) enzymes, leading to the decrease of SAM and increase of SAH []. This would suppress SAM-dependent methylation reactions and decrease ethylene production, leading to a great increase in plant susceptibility to PVY. At normal temperature, PVY infection did not affect expression of MTC enzymes, and plants display much lower susceptibility to PVY compared with high temperature. PVY infection in Gala plants at higher temperature causes up-regulation of MS, SAMS and SHM, leading to the increase of SAM levels and SAM:SAH ratio (at 8 dpi). At higher temperature, Gala plants responded to PVY by up-regulation of CBL and SHM, also leading to increased SAM levels and SAM:SAH ratio. Gala plants remain resistant to PVY at both normal and high temperatures.

Automatic matches of the figure's words to Homo sapiens gene names (unchecked): MTHFR, CBL, HLA-DRB1
